Relations of Homo sapiens FUOM in Comparative Toxicogenomics Database, through Pathway Commons

FUOM is affected by Arsenic [PMID 24525453, 25304211]; Lactic Acid [PMID 30851411]; N-Nitrosopyrrolidine [PMID 32234424]; O-methyleugenol [PMID 32234424]; Rosiglitazone [PMID 25572481]; acrylamide [PMID 32763439]; aflatoxin B1 [PMID 20106945, 27153756]; aldehyde [PMID 25014914]; all-trans-retinoic acid [PMID 23724009]; aristolochic acid A [PMID 33212167]; benzo[a]pyrene [PMID 20106945, 27901495, 32234424]; bisphenol A [PMID 31601247]; butanal [PMID 26079696]; copper(II) sulfate [PMID 19549813]; cyclosporin A [PMID 20106945]; diazinon [PMID 22964155]; lead(0) [PMID 31636367]; menadione [PMID 20044591]; paracetamol [PMID 29067470]; pentanal [PMID 26079696]; propanal [PMID 26079696]; sodium arsenite [PMID 29301061, 34032870]; sunitinib [PMID 31533062]; tris(2-butoxyethyl) phosphate [PMID 29024780].